PARP1-TSG101 complex
Homo sapiens, CORUM

Binding of TSG101 to PARP1 prevents trapping of PARP1 in DNA lesions. PARP1-TSG101 complex formation is essential for PARylation and DNA damage-induced NF-kappaB activation. (PMID:36124865)

Functions: nucleus; DNA damage response; positive regulation of canonical NF-kappaB signal transduction
Cell line: U2OS cells
Purification: anti tag coimmunoprecipitation
Reference: PMID 36124865

Subunits (2):
- PARP1 (poly(ADP-ribose) polymerase 1): Poly [ADP-ribose] polymerase 1
- TSG101 (tumor susceptibility 101): Tumor susceptibility gene 101 protein
